MNXR152454: L-tryptophan,tetrahydrobiopterin:oxygen oxidoreductase(5-hydroxylating)

Reaction: (6R)-L-erythro-5,6,7,8-tetrahydrobiopterin (MNXM1364259) + O2 (MNXM735438) + L-tryptophan (MNXM741553) = (4aS,6R)-4a-hydroxy-L-erythro-5,6,7,8-tetrahydrobiopterin (MNXM31340) + 5-hydroxy-L-tryptophan (MNXM730546)
Mass and charge balanced.
Compounds:
- (6R)-L-erythro-5,6,7,8-tetrahydrobiopterin (MNXM1364259; chebi:59560), C9H15N5O3, charge 0, SMILES C[C@H](O)[C@H](O)[C@H]1CNC2=C(N1)C(=O)NC(N)=N2
- O2 (MNXM735438; chebi:15379), O2, charge 0, SMILES O=O
- L-tryptophan (MNXM741553; chebi:57912), C11H12N2O2, charge 0, SMILES [NH3+][C@@H](CC1=CNC2=C1C=CC=C2)C(=O)[O-]
- (4aS,6R)-4a-hydroxy-L-erythro-5,6,7,8-tetrahydrobiopterin (MNXM31340; chebi:15642), C9H15N5O4, charge 0, SMILES C[C@H](O)[C@H](O)[C@H]1CNC2=NC(N)=NC(=O)[C@]2(O)N1
- 5-hydroxy-L-tryptophan (MNXM730546; chebi:58266), C11H12N2O3, charge 0, SMILES [NH3+][C@@H](CC1=CNC2=C1C=C(O)C=C2)C(=O)[O-]
EC numbers: 1.14.16.4 (tryptophan 5-monooxygenase)

The same reaction in each source database:
- KEGG R07213 (L-tryptophan,tetrahydrobiopterin:oxygen oxidoreductase(5-hydroxylating)): L-Tryptophan + Tetrahydrobiopterin + Oxygen <=> 5-Hydroxy-L-tryptophan + 4a-Hydroxytetrahydrobiopterin
- Rhea 16709: (6R)-L-erythro-5,6,7,8-tetrahydrobiopterin + L-tryptophan + O2 = 5-hydroxy-L-tryptophan + (4aS,6R)-4a-hydroxy-L-erythro-5,6,7,8-tetrahydrobiopterin
- ModelSEED rxn04991 (L-tryptophan,tetrahydrobiopterin:oxygen oxidoreductase(5-hydroxylating); L-tryptophan,tetrahydrobiopterin:oxygen; R07213; oxidoreductase(5-hydroxylating)): O2 + L-Tryptophan + Tetrahydrobiopterin = 5-Hydroxy-L-tryptophan + 4a-Hydroxytetrahydrobiopterin
- ModelSEED rxn45418: O2 + L-Tryptophan + Tetrahydrobiopterin = 5-HTP + 4alpha-hydroxy-5,6,7,8-tetrahydrobiopterin
- VMH TRPHYDRO2: O2 + 5,6,7,8-tetrahydrobiopterin + L-tryptophan => 5-hydroxy-L-tryptophan + 4a-hydroxytetrahydrobiopterin
